Regulon: PhnF regulon
Organism: Ralstonia eutropha H16
Source: RegPrecise 3
Regulator type: Transcription factor
Regulation mode: repressor
Size: 10 genes in 2 operons
Method: comparative genomics reconstruction; positions are relative to the first gene's start codon
Biological process: Phosphonate utilization
Regulator family: GntR/Others
Regulator locus tag: H16_B1289
Regulog: PhnF - Ralstonia

Regulated operons:
Operon phnG-phnH-phnI-phnJ-phnK-phnL-phnM
  Site: TCTAAACGTATAGACGTATAGG at -26 (score 7)
  phnG (H16_B1288): Methylphosphonate degradation complex, carbon-phosphorus lyase subunit PhnG
  phnH (H16_B1287): Methylphosphonate degradation complex, carbon-phosphorus lyase subunit PhnH
  phnI (H16_B1286): Methylphosphonate degradation complex, carbon-phosphorus lyase subunit PhnI
  phnJ (H16_B1285): Methylphosphonate degradation complex, carbon-phosphorus lyase subunit PhnJ
  phnK (H16_B1284): Methylphosphonate degradation complex, carbon-phosphorus lyase subunit PhnK
  phnL (H16_B1283): Methylphosphonate degradation complex, carbon-phosphorus lyase subunit PhnL
  phnM (H16_B1282): Alpha-D-ribose-1-methylphosphonate-5-triphosphate hydrolase
Operon phnF-rcsF-phnN
  Site: CCTATACGTCTATACGTTTAGA at -174 (score 7)
  phnF (H16_B1289): Transcriptional regulator for phosphonate utilization, GntR family
  rcsF (H16_B1290): Protein RcsF involved in phosphonates utilization
  phnN (H16_B1291): Ribose 1,5-bisphosphokinase activity (phosphoribosyl diphosphate forming)
